Organism: Azoarcus olearius

Member: Elongation factor P, gene efp (azo0086), UniProt A1K1J9
  Location: Cytoplasm
  Function: Involved in peptide bond synthesis. Stimulates efficient translation and peptide-bond synthesis on native or reconstituted 70S ribosomes in vitro. Probably functions indirectly by altering the affinity of the ribosome for aminoacyl-tRNA, thus increasing their reactivity as acceptors for peptidyl transferase.
  Evidence for the pathway: by sequence model

Pathway: polypeptide chain elongation (protein biosynthesis) in Azoarcus olearius.
